Possible Homo sapiens genes, matched automatically to the figure's text: AGR2, SMAD1, MATN2, FST, TAGLN, TGFBI, NEDD9, CXXC5, GLI2, INHBA, ASAP1, TSN, SORBS2, MCAM, GATA3
Possible Mus musculus genes, matched automatically to the figure's text: Agr2, Smad1, Matn2, Fst, Tagln, Smad3, Tgfbi, Nedd9, Cxxc5, Gli2, Inhba, Asap1, Smad2, Tsn, Sorbs2, Mcam, Gata3

Caption: (A) Ingenuity network analysis of 231-Empty vs. 231-GATA3 cells. Genes that were differentially expressed in 231-Empty vs. 231-GATA3 cells (p<0.001, fold change >1.5) were input into Ingenuity Pathway analysis. One of the top networks identified demonstrated changes in several TGFß1 effectors. (B) Western blot of 231-Empty and 231-GATA3 cells validating changes in expression of Smad2, Smad3 and Smad1 between 231-Emtpy and 231-GATA3 cells.
Paper: Expression of GATA3 in MDA-MB-231 Triple-negative Breast Cancer Cells Induces a Growth Inhibitory Response to TGFß. Isabel M. Chu, et al. PLoS One. 2013;8(4):e61125. PMC3620110, F2
Pathway figure: Expression of GATA3 in MDA-MB-231 Triple-negative Breast Cancer Cells Induces a Growth Inhibitory Response to TGFß
